RHEA:41948: [amino-group carrier protein]-6-phospho-L-2-aminoadipate reductase

Enzyme classification: EC 1.2.1.103, [amino-group carrier protein]-6-phospho-L-2-aminoadipate reductase
Equation: [amino-group carrier protein]-C-terminal-N-(1-carboxy-5-oxopentan-1-yl)-L-glutamine + phosphate + NADP(+) = [amino-group carrier protein]-C-terminal-N-(1-carboxy-5-phosphooxy-5-oxopentan-1-yl)-L-glutamine + NADPH + H(+)
Left side:
- [amino-group carrier protein]-C-terminal-N-(1-carboxy-5-oxopentan-1-yl)-L-glutamine: GENERIC:9714; reactive part C-terminal-gamma-L-glutamyl-L-2-aminoadipate semialdehyde group (CHEBI:78501)
- phosphate [hydrogenphosphate]: CHEBI:43474; formula HO4P, charge -2; SMILES O=P([O-])([O-])O
- NADP(+) [NADP(3−)]: CHEBI:58349; formula C21H25N7O17P3, charge -3; SMILES NC(=O)c1ccc[n+]([C@@H]2O[C@H](COP(=O)([O-])OP(=O)([O-])OC[C@H]3O[C@@H](n4cnc5c(N)ncnc54)[C@H](OP(=O)([O-])[O-])[C@@H]3O)[C@@H](O)[C@H]2O)c1
Right side:
- [amino-group carrier protein]-C-terminal-N-(1-carboxy-5-phosphooxy-5-oxopentan-1-yl)-L-glutamine: GENERIC:9712; reactive part C-terminal-gamma-L-glutamyl-L-2-aminoadipate 6-phosphate group (CHEBI:78499)
- NADPH [NADPH(4−)]: CHEBI:57783; formula C21H26N7O17P3, charge -4; SMILES NC(=O)C1=CN([C@@H]2O[C@H](COP(=O)([O-])OP(=O)([O-])OC[C@H]3O[C@@H](n4cnc5c(N)ncnc54)[C@H](OP(=O)([O-])[O-])[C@@H]3O)[C@@H](O)[C@H]2O)C=CC1
- H(+) [hydron]: CHEBI:15378; formula H, charge 1; SMILES [H+]
Reaction SMILES (left to right): *N[C@@H](CCC(=O)N[C@@H](CCCC([H])=O)C(=O)[O-])C(=O)[O-].O=P([O-])([O-])O.NC(=O)C1=CC=C[N+]([C@@H]2O[C@H](COP(=O)([O-])OP(=O)([O-])OC[C@H]3O[C@@H](N4C=NC5=C4N=CN=C5N)[C@H](OP(=O)([O-])[O-])[C@@H]3O)[C@@H](O)[C@H]2O)=C1>>*N[C@@H](CCC(=O)N[C@@H](CCCC(=O)OP(=O)([O-])[O-])C(=O)[O-])C(=O)[O-].NC(=O)C1=CN([C@@H]2O[C@H](COP(=O)([O-])OP(=O)([O-])OC[C@H]3O[C@@H](N4C=NC5=C4N=CN=C5N)[C@H](OP(=O)([O-])[O-])[C@@H]3O)[C@@H](O)[C@H]2O)C=CC1.[H+]
Status: approved, chemically balanced.
Gene Ontology function: GO:0043870 N-acetyl-gamma-aminoadipyl-phosphate reductase (NADP+) activity
Cross-references: MetaCyc RXN-5183; KEGG R09777

Enzymes curated in Swiss-Prot (23 proteins, 23 organisms):
- Thermus thermophilus (strain ATCC BAA-163 / DSM 7039 / HB27): lysY, [LysW]-L-2-aminoadipate 6-phosphate reductase (O50146; experimental; PMID:26966182, PMID:19620981)
- Aeropyrum pernix (strain ATCC 700893 / DSM 11879 / JCM 9820 / NBRC 100138 / K1): lysY, Putative [LysW]-L-2-aminoadipate/[LysW]-L-glutamate phosphate reductase (Q9YBY8; by sequence model)
- Caldivirga maquilingensis (strain ATCC 700844 / DSM 13496 / JCM 10307 / IC-167): lysY, Putative [LysW]-L-2-aminoadipate/[LysW]-L-glutamate phosphate reductase (A8M8Q9; by sequence model)
- Cenarchaeum symbiosum (strain A): lysY, Putative [LysW]-L-2-aminoadipate/[LysW]-L-glutamate phosphate reductase (A0RWW0; by sequence model)
- Deinococcus radiodurans (strain ATCC 13939 / DSM 20539 / JCM 16871 / CCUG 27074 / LMG 4051 / NBRC 15346 / NCIMB 9279 / VKM B-1422 / R1): lysY, [LysW]-L-2-aminoadipate 6-phosphate reductase (Q9RVQ9; by sequence model)
- Haloarcula marismortui (strain ATCC 43049 / DSM 3752 / JCM 8966 / VKM B-1809) (Halobacterium marismortui): lysY, Putative [LysW]-L-2-aminoadipate/[LysW]-L-glutamate phosphate reductase (Q5UZ50; by sequence model)
- Haloquadratum walsbyi (strain DSM 16790 / HBSQ001): lysY, Putative [LysW]-L-2-aminoadipate/[LysW]-L-glutamate phosphate reductase (Q18E32; by sequence model)
- Ignicoccus hospitalis (strain KIN4/I / DSM 18386 / JCM 14125): lysY, Putative [LysW]-L-2-aminoadipate/[LysW]-L-glutamate phosphate reductase (A8AAF8; by sequence model)
- Natronomonas pharaonis (strain ATCC 35678 / DSM 2160 / CIP 103997 / JCM 8858 / NBRC 14720 / NCIMB 2260 / Gabara) (Halobacterium pharaonis): lysY, Putative [LysW]-L-2-aminoadipate/[LysW]-L-glutamate phosphate reductase (Q3IMD8; by sequence model)
- Nitrosopumilus maritimus (strain SCM1): lysY, Putative [LysW]-L-2-aminoadipate/[LysW]-L-glutamate phosphate reductase (A9A1K6; by sequence model)
- Picrophilus torridus (strain ATCC 700027 / DSM 9790 / JCM 10055 / NBRC 100828 / KAW 2/3): lysY, Putative [LysW]-L-2-aminoadipate/[LysW]-L-glutamate phosphate reductase (Q6KYZ5; by sequence model)
- Pyrobaculum aerophilum (strain ATCC 51768 / DSM 7523 / JCM 9630 / CIP 104966 / NBRC 100827 / IM2): lysY, Putative [LysW]-L-2-aminoadipate/[LysW]-L-glutamate phosphate reductase (Q8ZUA0; by sequence model)
- Pyrobaculum calidifontis (strain DSM 21063 / JCM 11548 / VA1): lysY, Putative [LysW]-L-2-aminoadipate/[LysW]-L-glutamate phosphate reductase (A3MT41; by sequence model)
- Pyrobaculum islandicum (strain DSM 4184 / JCM 9189 / GEO3): lysY, Putative [LysW]-L-2-aminoadipate/[LysW]-L-glutamate phosphate reductase (A1RR73; by sequence model)
- Pyrobaculum neutrophilum (strain DSM 2338 / JCM 9278 / NBRC 100436 / V24Sta) (Thermoproteus neutrophilus): lysY, Putative [LysW]-L-2-aminoadipate/[LysW]-L-glutamate phosphate reductase (B1YB54; by sequence model)
- Pyrococcus abyssi (strain GE5 / Orsay): lysY, Putative [LysW]-L-2-aminoadipate/[LysW]-L-glutamate phosphate reductase (Q9V1I6; by sequence model)
- Pyrococcus furiosus (strain ATCC 43587 / DSM 3638 / JCM 8422 / Vc1): lysY, Putative [LysW]-L-2-aminoadipate/[LysW]-L-glutamate phosphate reductase (Q8U0B6; by sequence model)
- Pyrococcus horikoshii (strain ATCC 700860 / DSM 12428 / JCM 9974 / NBRC 100139 / OT-3): lysY, Putative [LysW]-L-2-aminoadipate/[LysW]-L-glutamate phosphate reductase (O59397; by sequence model)
- Saccharolobus solfataricus (strain ATCC 35092 / DSM 1617 / JCM 11322 / P2) (Sulfolobus solfataricus): lysY, [LysW]-L-2-aminoadipate/[LysW]-L-glutamate phosphate reductase (Q980X1; by sequence model)
- Sulfolobus acidocaldarius (strain ATCC 33909 / DSM 639 / JCM 8929 / NBRC 15157 / NCIMB 11770): lysY, [LysW]-L-2-aminoadipate/[LysW]-L-glutamate phosphate reductase (Q4JAQ3; curator inference; PMID:23434852)
- Sulfurisphaera tokodaii (strain DSM 16993 / JCM 10545 / NBRC 100140 / 7) (Sulfolobus tokodaii): lysY, [LysW]-L-2-aminoadipate/[LysW]-L-glutamate phosphate reductase (Q976J5; by sequence model)
- Thermococcus kodakarensis (strain ATCC BAA-918 / JCM 12380 / KOD1) (Pyrococcus kodakaraensis (strain KOD1)): lysY, Putative [LysW]-L-2-aminoadipate/[LysW]-L-glutamate phosphate reductase (Q5JFW1; by sequence model)
- Thermomicrobium roseum (strain ATCC 27502 / DSM 5159 / P-2): lysY, Putative [LysW]-L-2-aminoadipate 6-phosphate reductase (B9KZP8; by sequence model)

Literature: PMID:10613839, PMID:23434852, PMID:19620981
